A biochemical reaction

## Equation
UDP-sugar + H2O <=> UMP + alpha-D-Aldose 1-phosphate

## Compounds
  H2O (C00001, H2O)
  UMP (C00105, C9H13N2O9P)
  alpha-D-Aldose 1-phosphate (C00991)
  UDP-sugar (C05227)

The reaction described above: UDP-sugar sugarphosphohydrolase
KEGG reaction R03986

## Enzymes
  UDP-sugar diphosphatase (EC 3.6.1.45)
